A compound

Properties:
Formula: C23H37O23PR2

Reactions:
GDP-mannose + 2-O-(alpha-D-Mannosyl)-1-phosphatidyl-1D-myo-inositol <=> GDP + this compound (R11703, EC 2.4.1.346)
Acyl-CoA + this compound <=> CoA + 2-O-(6-O-Acyl-alpha-D-mannosyl)-6-O-alpha-D-mannosyl-1-phosphatidyl-1D-myo-inositol (R11781, EC 2.3.1.265)

Pathways:
Lipoarabinomannan (LAM) biosynthesis (map00571)
Metabolic pathways (map01100)

Classification:
Lipids > GP  Glycerophospholipids > GP15 Glycerophosphoinositolglycans > GP1501 Diacylglycerophosphoinositolglycans

This compound is 2,6-Di-O-alpha-D-mannosyl-1-phosphatidyl-1D-myo-inositol.
KEGG compound C21607

Comment:
Same as: G13102

Cross-references:
PubChem: 340125665
